MNXR193257: reaction in the MetaNetX namespace

Reaction: S-adenosyl-L-homocysteine (MNXM1102167) + 10-methylene-octadecanoic acid (MNXM24045) = S-adenosyl-L-methionine (MNXM1363767) + (9Z)-octadecenoate (MNXM1364393)
Mass and charge balanced.
Compounds:
- S-adenosyl-L-homocysteine (MNXM1102167; chebi:57856), C14H20N6O5S, charge 0, SMILES NC1=NC=NC2=C1N=CN2[C@@H]1O[C@H](CSCC[C@H]([NH3+])C(=O)[O-])[C@@H](O)[C@H]1O
- 10-methylene-octadecanoic acid (MNXM24045; chebi:196582), C19H36O2, charge 0, SMILES C=C(CCCCCCCC)CCCCCCCCC(=O)O
- S-adenosyl-L-methionine (MNXM1363767; chebi:59789), C15H23N6O5S, charge 1, SMILES C[S+](CC[C@H]([NH3+])C(=O)[O-])C[C@H]1O[C@@H](N2C=NC3=C2N=CN=C3N)[C@H](O)[C@@H]1O
- (9Z)-octadecenoate (MNXM1364393; chebi:30823), C18H33O2, charge -1, SMILES CCCCCCCC/C=C\CCCCCCCC(=O)[O-]
EC numbers: 2.1.1

The same reaction in each source database:
- MetaCyc RXN-21608: oleate + S-adenosyl-L-methionine => 10-methylideneoctadecanoate + S-adenosyl-L-homocysteine + H+
